Pathway: riboflavin biosynthesis
Organism: Synechococcus sp. (strain WH7803)

Class: Cofactor biosynthesis

Sub-pathway: riboflavin from 2-hydroxy-3-oxobutyl phosphate and 5-amino-6-(D-ribitylamino)uracil
Step 1 of 2: 6,7-dimethyl-8-ribityllumazine synthase, gene ribH (SynWH7803_0088), UniProt A5GHU9, EC 2.5.1.78
  (2S)-2-hydroxy-3-oxobutyl phosphate + 5-amino-6-(D-ribitylamino)uracil = 6,7-dimethyl-8-(1-D-ribityl)lumazine + phosphate + 2 H2O + H(+) [RHEA:26152]
  Function: Catalyzes the formation of 6,7-dimethyl-8-ribityllumazine by condensation of 5-amino-6-(D-ribitylamino)uracil with 3,4-dihydroxy-2-butanone 4-phosphate. This is the penultimate step in the biosynthesis of riboflavin.
  Evidence for the pathway: by sequence model
